TRPV6 (Homo sapiens): relations recorded in Comparative Toxicogenomics Database
This database curates links between chemicals and genes. Its gene-to-gene pairs are inferred by rule, often only because both genes are linked to the same chemical, so the cited papers may not show a direct effect.

TRPV6 catalyses a step that precedes the step catalysed by IL1A [PMID 2458983, 21146870]; MTF1 [PMID 21146870, 23968883, 26529669]; PTH [PMID 15891005, 19996302, 21146870, 30170189]; VDR [PMID 15883634, 16048257, 19996302, 21146870, 30170189].
TRPV6 changes the state of A1BG [PMID 21146870, 23896426, 23968883]; A2M [PMID 21146870, 23896426, 23968883]; ADRB2 [PMID 11752207, 16567806, 21146870]; AFM [PMID 21146870, 23896426, 23968883]; AGT [PMID 21146870, 23896426, 23968883]; AHSG [PMID 21146870, 23896426]; ALB [PMID 17034863, 17274600, 21146870, 23896426, 23968883]; ALDOA [PMID 14534351, 21146870]; ALG2 [PMID 17292493, 18997320, 19996302, 21146870, 30170189]; ALOX5 [PMID 7577949, 17292493, 19996302, 21146870, 30170189]; ALPP [PMID 16815919, 17292493, 19996302, 21146870, 30170189]; AMBP [PMID 21146870, 23896426, 23968883]; ANXA5 [PMID 11578147, 16076491, 17292493, 19996302, 21146870, 30170189]; AOC1 [PMID 12072962, 17292493, 19996302, 21146870, 30170189]; APCS [PMID 21146870, 23896426, 23968883]; APLP1 [PMID 21146870, 24855651]; APLP2 [PMID 21146870, 24855651]; APOA1 [PMID 21146870, 23896426, 23968883]; APOA2 [PMID 21146870, 23896426, 23968883]; APOA4 [PMID 21146870, 23896426, 23968883]; APOB [PMID 21146870, 23896426, 23968883]; APOE [PMID 21146870, 23896426, 23968883]; APOL1 [PMID 21146870, 23896426]; APP [PMID 15699049, 16266835, 16325427, 16404590, 16648635, 16674922 and 5 more]; ARG1 [PMID 15248756, 18802628, 21146870].
TRPV6 changes the state of ARNT [PMID 11739637, 21146870]; ASPA [PMID 17027983, 17194761, 21146870]; ATXN3 [PMID 17300980, 21146870]; AZGP1 [PMID 21146870, 23896426, 23968883]; B2M [PMID 21146870, 22995156, 23968883, 33857584]; BCL2L1 [PMID 10970901, 21146870, 23968883]; BDKRB1 [PMID 11880373, 21146870]; BGLAP [PMID 21146870, 23968883, 31756223]; BID [PMID 10970901, 16606632, 17292493, 19284563, 19996302, 21146870 and 2 more]; C1QB [PMID 21146870, 23896426, 23968883]; C1QC [PMID 21146870, 23896426, 23968883]; C1R [PMID 21146870, 23896426, 23968883]; C1S [PMID 21146870, 23896426, 23968883]; C3 [PMID 21146870, 23896426, 23968883]; C4B [PMID 21146870, 23896426, 23968883]; C4BPA [PMID 21146870, 23896426, 23968883]; C4BPB [PMID 21146870, 23896426]; C5 [PMID 21146870, 23896426, 23968883]; C6 [PMID 21146870, 23896426]; C8A [PMID 21146870, 23896426]; C8B [PMID 21146870, 23896426]; C8G [PMID 21146870, 23896426, 23968883]; CALM1 [PMID 1309948, 1883394, 2457808, 2844759, 5961668, 6122609 and 89 more]; CALML5 [PMID 21146870, 23896426, 23968883]; CAPN1 [PMID 17292493, 19996302, 21146870, 30170189, 31398423].
TRPV6 changes the state of CASP12 [PMID 19442655, 21146870, 23968883, 37300854]; CASP3 [PMID 16472982, 16785314, 16799065, 16809017, 19442655, 19887557 and 23 more]; CASP7 [PMID 21146870, 23968883, 37300854]; CASP9 [PMID 19442655, 21146870, 23968883, 29115570]; CASR [PMID 17041782, 17292493, 19996302, 21146870, 30170189]; CCND1 [PMID 21146870, 23968883, 24015267]; CCNE1 [PMID 20839231, 21146870, 23968883]; CCS [PMID 15736924, 21146870]; CDH1 [PMID 16844947, 21146870, 23968883]; CDK1 [PMID 20839231, 21146870, 23968883]; CDK5R1 [PMID 17292493, 18242949, 19996302, 21146870, 30170189]; CDKN1A [PMID 20839231, 21146870, 23968883]; CFB [PMID 21146870, 23896426, 23968883]; CFH [PMID 21146870, 23896426, 23968883]; CFI [PMID 21146870, 23896426, 23968883]; CLU [PMID 21146870, 23896426, 23968883]; CP [PMID 17242517, 17292493, 19996302, 21146870, 23896426, 23968883 and 1 more]; CPN1 [PMID 21146870, 23896426]; CPN2 [PMID 21146870, 23896426]; CSNK2A1 [PMID 21146870, 22317921]; CTNNB1 [PMID 16844947, 21146870]; CXCL12 [PMID 21146870, 23968883, 24015267]; CXCL8 [PMID 16606632, 19263519, 21146870, 30635848]; DCD [PMID 21146870, 23896426, 23968883]; DSG1 [PMID 21146870, 23896426, 23968883].
TRPV6 changes the state of DSP [PMID 21146870, 23896426, 23968883]; EEF1A1 [PMID 14534351, 21146870]; EGFR [PMID 21146870, 23968883, 31468104]; ENO1 [PMID 14534351, 21146870]; EPAS1 [PMID 21146870, 23968883, 35504338]; EPO [PMID 10866824, 21146870, 23968883]; ESR1 [PMID 10770491, 11751618, 14640689, 21146870, 21829690, 23968883 and 1 more]; F11 [PMID 21146870, 23896426, 23968883]; F12 [PMID 21146870, 23896426, 23968883]; F13B [PMID 21146870, 23896426]; F2 [PMID 21146870, 23896426, 23968883]; F5 [PMID 21146870, 23896426, 23968883]; F8 [PMID 11513607, 17292493, 19996302, 21146870, 30170189]; FCN3 [PMID 21146870, 23896426, 23968883]; FGA [PMID 21146870, 23896426]; FN1 [PMID 21146870, 23896426, 23968883]; FOS [PMID 21146870, 22561169, 23968883, 24015267]; FTL [PMID 16790936, 21146870, 23968883]; GABBR1 [PMID 15627515, 17292493, 19996302, 21146870, 30170189]; GABBR2 [PMID 15627515, 17292493, 19996302, 21146870, 30170189]; GABRA1 [PMID 9316872, 21146870]; GABRB3 [PMID 9316872, 21146870]; GABRG2 [PMID 9316872, 21146870]; GAPDH [PMID 14534351, 21146870]; GAST [PMID 9277405, 17292493, 19996302, 21146870, 30170189].
TRPV6 changes the state of GC [PMID 21146870, 23896426, 23968883]; GCLC [PMID 21146870]; GH1 [PMID 12915731, 21146870]; GLRA1 [PMID 16842826, 21146870]; GSN [PMID 21146870, 23896426, 23968883]; GUCY1A1 [PMID 21146870, 22171090]; GUCY1B1 [PMID 21146870, 22171090]; HBA1 [PMID 21146870, 23896426, 23968883]; HBA2 [PMID 21146870, 23896426, 23968883]; HBB [PMID 21146870, 23896426, 23968883]; HBEGF [PMID 12972402, 21146870]; HDAC1 [PMID 16439135, 21146870, 34800614]; HDAC3 [PMID 21146870, 34800614]; HDAC4 [PMID 16439135, 21146870]; HDAC8 [PMID 16681389, 21146870]; HIF1A [PMID 10866824, 11739637, 21146870, 23968883, 35504338]; HMOX1 [PMID 17244614, 21146870, 23968883]; HP [PMID 21146870, 23896426, 23968883]; HPR [PMID 21146870, 23896426, 23968883]; HPX [PMID 21146870, 23896426, 23968883]; HRG [PMID 21146870, 23896426, 23968883]; HRNR [PMID 21146870, 23896426, 23968883]; HSF1 [PMID 16460681, 17244614, 21146870, 23968883]; HSPA1A [PMID 16460681, 17244614, 21146870, 23968883]; HSPA5 [PMID 18773883, 21146870].
TRPV6 changes the state of ICAM1 [PMID 16606632, 21146870]; IDH3A [PMID 16737955, 21146870]; IDH3G [PMID 16737955, 21146870]; IFNG [PMID 17150331, 21146870]; IGF1 [PMID 9648927, 21146870, 23968883]; IGF1R [PMID 9648927, 21146870, 23968883]; IGF2 [PMID 9648927, 21146870, 23968883]; IGFALS [PMID 21146870, 23896426, 23968883]; IGH [PMID 21146870, 23896426, 23968883]; IGHA1 [PMID 21146870, 23896426, 23968883]; IGHG1 [PMID 21146870, 23896426, 23968883]; IGHG4 [PMID 21146870, 23896426, 23968883]; IGHM [PMID 21146870, 23896426, 23968883]; IGK [PMID 21146870, 23896426, 23968883]; IGKV1-17 [PMID 21146870, 23896426]; IGKV3-20 [PMID 21146870, 23896426, 23968883]; IGKV3D-15 [PMID 21146870, 23896426, 23968883]; IGL [PMID 21146870, 23896426, 23968883]; IGLV3-21 [PMID 21146870, 23896426, 23968883]; IKBKB [PMID 17029595, 21146870]; IL10 [PMID 17150331, 21146870, 23968883, 36094808]; IL18 [PMID 21146870, 23968883, 34510229]; IL1B [PMID 2107032, 8980878, 9368606, 17292493, 19996302, 21146870 and 4 more]; IL2 [PMID 17292493, 19996302, 21146870, 21320518, 23968883, 30170189 and 1 more]; IL3 [PMID 1530641, 21146870].
TRPV6 changes the state of IL4 [PMID 21146870, 23968883, 36094808]; IL6 [PMID 16606632, 19263519, 21146870, 21172416, 23968883]; IL6ST [PMID 16606632, 21146870]; INS [PMID 16362452, 16969698, 21146870, 23968883, 31555879]; ITGB1BP2 [PMID 17292493, 19996302, 21146870, 23184943, 30170189]; ITIH1 [PMID 16768462, 17292493, 19996302, 21146870, 23896426, 23968883 and 1 more]; ITIH2 [PMID 16768462, 17292493, 19996302, 21146870, 23896426, 23968883 and 1 more]; ITIH3 [PMID 21146870, 23896426]; ITIH4 [PMID 21146870, 23896426, 23968883]; JCHAIN [PMID 21146870, 23896426, 23968883]; JUN [PMID 21146870, 22561169, 23968883, 24015267]; JUP [PMID 21146870, 23896426, 23968883]; KCNE1 [PMID 16909339, 19996302, 21146870]; KCNH3 [PMID 12193184, 19996302, 21146870]; KCNQ1 [PMID 16909339, 19996302, 21146870]; KLK3 [PMID 17253189, 21146870]; KLKB1 [PMID 21146870, 23896426, 23968883]; KNG1 [PMID 21146870, 23896426, 23968883]; KRT1 [PMID 21146870, 23896426, 23968883]; KRT10 [PMID 21146870, 23896426, 23968883]; KRT14 [PMID 21146870, 23896426, 23968883]; KRT16 [PMID 21146870, 23896426, 23968883]; KRT17 [PMID 21146870, 23896426, 23968883]; KRT2 [PMID 21146870, 23896426, 23968883]; KRT5 [PMID 21146870, 23896426, 23968883].
TRPV6 changes the state of KRT6A [PMID 21146870, 23896426, 23968883]; KRT6B [PMID 21146870, 23896426, 23968883]; KRT6C [PMID 21146870, 23896426, 23968883]; KRT78 [PMID 21146870, 23896426, 23968883]; KRT9 [PMID 21146870, 23896426, 23968883]; LATS1 [PMID 21146870, 35027733]; LATS2 [PMID 21146870, 35027733]; LBP [PMID 21146870, 23896426, 23968883]; LRG1 [PMID 21146870, 23896426, 23968883]; MARCO [PMID 17292493, 18836211, 19996302, 21146870, 30170189]; MDM2 [PMID 16965791, 21146870]; MDM4 [PMID 16965791, 21146870]; MGMT [PMID 12549918, 12974631, 21146870]; MGP [PMID 17292493, 18369157, 19996302, 21146870, 30170189]; MID1 [PMID 16529770, 21146870]; MMP2 [PMID 17292493, 19996302, 21146870, 22314268, 23968883, 30170189 and 1 more]; MMP3 [PMID 12972402, 21146870]; MMP9 [PMID 16606632, 17137715, 17292493, 19996302, 20049202, 21146870 and 5 more]; MST1 [PMID 21146870, 23896426, 23968883]; MT1A [PMID 8924612, 10548558, 20329713, 21146870, 22242602, 23968883]; MT2A [PMID 1459136, 11087412, 15698955, 16460681, 17224279, 21146870 and 2 more]; MT3 [PMID 11087412, 11994011, 12081484, 12220637, 12405537, 12911326 and 10 more]; MTF1 [PMID 1459136, 16460681, 21146870, 21883094, 22057392, 23968883 and 1 more]; MYC [PMID 21146870, 23968883, 24015267]; NFKBIA [PMID 17029595, 21146870].
TRPV6 changes the state of NME1 [PMID 14534351, 21146870]; NR3C1 [PMID 2298732, 21146870, 23968883]; OCLN [PMID 11054866, 17292493, 19996302, 21146870, 30170189]; OGG1 [PMID 15760895, 21146870, 23968883]; ORM1 [PMID 21146870, 23896426, 23968883]; ORM2 [PMID 21146870, 23896426, 23968883]; P4HB [PMID 14534351, 21146870]; PARP1 [PMID 15966574, 16472982, 16785314, 16799065, 19433269, 21146870 and 14 more]; PCDH19 [PMID 17292493, 18469813, 19996302, 21146870, 30170189]; PDIA3 [PMID 14534351, 21146870]; PGLYRP2 [PMID 14506276, 21146870, 23896426]; PIP [PMID 21146870, 23896426, 23968883]; PLG [PMID 21146870, 23896426]; PON1 [PMID 21146870, 23896426, 23968883]; PPBP [PMID 21146870, 23896426, 23968883]; PRDX1 [PMID 14534351, 21146870]; PRKCD [PMID 1309948, 1883394, 2457808, 2844759, 5961668, 6218823 and 69 more]; PRL [PMID 6197504, 17292493, 19996302, 21146870, 30170189]; PRLR [PMID 6197504, 12915731, 17292493, 19996302, 21146870, 30170189]; PSPH [PMID 14534351, 21146870]; PTK2 [PMID 1883394, 8125934, 9846481, 10583594, 10640419, 10677043 and 51 more]; PZP [PMID 21146870, 23896426, 23968883]; RYR1 [PMID 15381065, 15628869, 17292493, 19996302, 21146870, 30170189]; S100A13 [PMID 16766622, 17292493, 19996302, 21146870, 30170189]; S100A2 [PMID 17050004, 17239974, 17292493, 19996302, 21146870, 30170189].
TRPV6 changes the state of S100A7 [PMID 21146870, 23896426, 23968883]; S100A8 [PMID 17050004, 17292493, 19996302, 21146870, 30170189]; S100A9 [PMID 17050004, 17292493, 19996302, 21146870, 30170189]; SELENOP [PMID 21146870, 23896426, 23968883]; SEMG1 [PMID 16582407, 21146870]; SEMG2 [PMID 17253189, 21146870]; SERPINA1 [PMID 21146870, 23896426, 23968883]; SERPINA3 [PMID 21146870, 23896426, 23968883]; SERPINA4 [PMID 21146870, 23896426, 23968883]; SERPINA5 [PMID 17253189, 21146870, 23896426, 23968883]; SERPINA6 [PMID 21146870, 23896426]; SERPIND1 [PMID 21146870, 23896426, 23968883]; SERPINE1 [PMID 21146870, 23968883, 33952801]; SERPING1 [PMID 21146870, 23896426, 23968883]; SHBG [PMID 21146870, 23896426]; SIVA1 [PMID 16683188, 21146870]; SLC15A1 [PMID 21146870, 21712612]; SLC1A2 [PMID 21146870, 34800614]; SLC39A7 [PMID 21146870, 22317921]; SLC5A1 [PMID 20073493, 21146870, 23968883]; SLC6A4 [PMID 16272152, 21146870, 23968883]; SNCA [PMID 21146870, 25416158]; SOD1 [PMID 16440303, 16583143, 17292493, 17888947, 19325915, 19996302 and 4 more]; SP1 [PMID 15760895, 20073493, 21146870, 23968883, 24015267]; SRC [PMID 21146870, 23968883, 31468104].
TRPV6 changes the state of SUGT1 [PMID 17292493, 19996302, 21146870, 23184943, 30170189]; TAB1 [PMID 16879102, 21146870]; TF [PMID 8782865, 17034863, 18546093, 21146870, 23896426, 23968883]; TJP1 [PMID 11054866, 17292493, 19996302, 21146870, 30170189]; TNF [PMID 2107032, 8980878, 20105457, 21146870, 22171008, 23968883 and 3 more]; TNFAIP3 [PMID 21035309, 21146870]; TNFAIP6 [PMID 16768462, 17292493, 19996302, 21146870, 30170189]; TNNC1 [PMID 1309948, 2457808, 2844759, 5961668, 6218823, 8107964 and 55 more]; TP53 [PMID 10531375, 16768444, 16909841, 17327663, 21146870, 23968883 and 1 more]; TP73 [PMID 17170001, 21146870]; TPI1 [PMID 14534351, 21146870]; TRAF1 [PMID 21035309, 21146870]; TTR [PMID 17630783, 21146870, 23896426, 23968883]; TUFM [PMID 14534351, 21146870]; UMOD [PMID 17292493, 19996302, 21146870, 30170189, 35263610]; VEGFA [PMID 16606632, 21146870, 21425301, 23968883]; VTN [PMID 21146870, 23896426, 23968883]; WNT5A [PMID 17292493, 19996302, 21146870, 24658506, 30170189]; XAF1 [PMID 21146870, 23968883, 28507149]; XPA [PMID 10783332, 15265038, 17512921, 21146870, 23968883, 28552776]; YY1 [PMID 21146870, 34800614].
TRPV6 controls expression of BAX [PMID 17292493].
TRPV6 controls production of Ca ++ [PMID 17292493].
TRPV6 has its expression controlled by CYP27B1 [PMID 16362534]; VDR [PMID 15489543, 18180267, 20153625, 26366751].
TRPV6 has its state changed by CD247 [PMID 17293108, 24792400]; CD28 [PMID 17293108, 24792400]; CD3D [PMID 17293108, 24792400]; CD3E [PMID 17293108, 24792400]; CD3G [PMID 17293108, 24792400]; CYP27B1 [PMID 16494812, 17293108, 21542014, 26704532]; FGF23 [PMID 15264182, 15917335, 16020653, 17293108]; GC [PMID 6894152, 17293108]; PTH [PMID 15891005, 17293108].
TRPV6 is affected by 2,3,7,8-tetrachlorodibenzodioxine [PMID 26159488]; 3,3',4,4',5-pentachlorobiphenyl [PMID 31820026]; CGP 52608 [PMID 28238834]; Calphostin C [PMID 19996302]; Resveratrol [PMID 23557933]; actinomycin D [PMID 16362534]; aflatoxin B1 [PMID 22100608, 30157460]; arsenite(3-) [PMID 23974009]; benzo[a]pyrene [PMID 27901495]; bisphenol A [PMID 31601247]; cadmium atom [PMID 21146870]; calciol [PMID 31820026]; calcitriol [PMID 15489543, 16491319, 17293108, 18180267, 21592394, 26485663 and 2 more]; curcumin [PMID 20153625]; endosulfan [PMID 26159488]; ethylparaben [PMID 37690743]; fulvestrant [PMID 31601247]; gadolinium atom [PMID 21146870]; lanthanum atom [PMID 21146870]; lithocholic acid [PMID 15489543, 18180267]; methotrexate [PMID 21678067]; perfluorohexanesulfonic acid [PMID 25812627]; perfluorononanoic acid [PMID 25812627]; perfluorooctane-1-sulfonic acid [PMID 25812627]; perfluorooctanoic acid [PMID 25812627, 33033332].
TRPV6 is affected by quercetin [PMID 26366751]; sodium arsenite [PMID 34032870]; tamoxifen [PMID 19996302]; tebuconazole [PMID 30458266]; testosterone [PMID 21592394]; triclosan [PMID 30510588]; valproic acid [PMID 29154799].
TRPV6 is in a complex with RORA; VDR.